TRNA-queuosine biosynthesis in Streptococcus thermophilus (strain ATCC BAA-250 / LMG 18311)

Class: tRNA modification

Member: S-adenosylmethionine:tRNA ribosyltransferase-isomerase, gene queA (stu0540), UniProt Q5M5E8, EC 2.4.99.17
  7-aminomethyl-7-carbaguanosine(34) in tRNA + S-adenosyl-L-methionine = epoxyqueuosine(34) in tRNA + adenine + L-methionine + 2 H(+) [RHEA:32155]
  Location: Cytoplasm
  Evidence for the pathway: by sequence model
Member: NADPH-dependent 7-cyano-7-deazaguanine reductase, gene queF (stu0828), UniProt Q5M4S2, EC 1.7.1.13
  7-aminomethyl-7-carbaguanine + 2 NADP(+) = 7-cyano-7-carbaguanine + 2 NADPH + 3 H(+) [RHEA:13409]
  Location: Cytoplasm
  Function: Catalyzes the NADPH-dependent reduction of 7-cyano-7-deazaguanine (preQ0) to 7-aminomethyl-7-deazaguanine (preQ1).
  Evidence for the pathway: by sequence model
Member: Queuine tRNA-ribosyltransferase, gene tgt (stu1806), UniProt Q5M2K9, EC 2.4.2.29
  7-aminomethyl-7-carbaguanine + guanosine(34) in tRNA = 7-aminomethyl-7-carbaguanosine(34) in tRNA + guanine [RHEA:24104]
  Cofactors: Zn(2+)
  Evidence for the pathway: by sequence model
